Arhgef26 (MGI:MGI:1918053)
Organism: Mus musculus
Type: Gene Ontology causal activity model

Annotated activities:
- Arhgef26 acts causally upstream of or within ruffle assembly [mutant phenotype: PMID 23372835]
- Arhgef26 acts causally upstream of or within endothelial cell morphogenesis [mutant phenotype: PMID 23372835]
Other statements:
- Arhgef26 has no recorded location [no data found: GO_REF:0000015]